BORC complex
Organism: Mus musculus
Complex Portal accession: CPX-5061
Also called: BLOC-one-related complex; Lysosome-Related Organelles complex-1; BLOC-1-related complex; BLOC1-related complex

Lysosome associated multi-subunit protein complex that promotes lysosome positioning at the cytosolic face of lysosomal membrane through coupling to the small GTPase Arl8b (Q9CQW2). This initiates a chain of interactions that promotes the kinesin-dependent movement of lysosomes toward the plus ends of microtubules in the peripheral cytoplasm. BORC interacts with the Ragulator complex (CPX-4761) to regulate late endosomal/lysosomal size in response to glucose levels.

Properties: BORC associates with the cytoplasmic portion of the lysosomal membrane, at least partially through an N‐terminal myristoyl group on Borcs5 (Myrlysin).

Gene Ontology: regulation of lysosome size (GO:0062196); regulation of endosome size (GO:0051036); BORC complex (GO:0099078); lysosome localization (GO:0032418); cytoplasmic side of lysosomal membrane (GO:0098574); organelle transport along microtubule (GO:0072384)

Components:
1. Bloc1s1 (Biogenesis of lysosome-related organelles complex 1 subunit 1, UniProt O55102)
2. Kxd1 (KxDL motif-containing protein 1, UniProt Q80XH1)
3. Borcs7 (BLOC-1-related complex subunit 7, UniProt Q9CRC6)
4. Bloc1s2 (Biogenesis of lysosome-related organelles complex 1 subunit 2, UniProt Q9CWG9)
5. Borcs6 (BLOC-1-related complex subunit 6, UniProt Q9D6W8)
6. Borcs8 (BLOC-1-related complex subunit 8, UniProt Q9D6Y4)
7. Borcs5 (BLOC-1-related complex subunit 5, UniProt Q9D920)
8. Snapin (SNARE-associated protein Snapin, UniProt Q9Z266)

Evidence: biological system reconstruction evidence based on inference from background scientific knowledge used in manual assertion (ECO:0005547)
References: PMID 25898167